# ferric hydroxamate transport system permease protein
KEGG ortholog K23228
Symbol: fhuB

Pathways
ABC transporters (map02010)

Functional classification
KEGG Orthology (KO) > Brite Hierarchies > Protein families: signaling and cellular processes > Transporters
Transporters > ABC transporters, prokaryotic type > Metallic cation, iron-siderophore and vitamin B12 transporters > Ferric hydroxamate transporter

Genes in model organisms
Escherichia coli K-12 MG1655: fhuB

Cross-references
COG: COG0609
TC: 3.A.1.14.3 3.A.1.14.12

References
Koster W and Braun V. Iron hydroxamate transport of Escherichia coli: nucleotide sequence of the fhuB gene and identification of the protein. Mol Gen Genet 204:435-42 (1986) PMID:3020380
